# Leurosine
KEGG compound C09219
Also called: Vinleurosine

## Properties
  Formula: C46H56N4O9
  Exact mass: 808.4047
  Mol weight: 808.96

## Classification
  Phytochemical compounds > Alkaloids > Alkaloids derived from tryptophan and anthranilic acid > Indole alkaloids

## Cross-references
  CAS: 23360-92-1
  PubChem: 11410
  ChEBI: 6430
  KNApSAcK: C00001744
  J-GLOBAL: J161.431B
